NPAT: pathway-derived functional interactions
Reactome functional interaction network. Organism: Homo sapiens.

NPAT is acted on by [expression control] ZNF263.